Pathway figure: Potential Influence of Uremic Toxins on the Homeostasis of Bones and Muscles in Chronic Kidney Disease
Paper: The Potential Influence of Uremic Toxins on the Homeostasis of Bones and Muscles in Chronic Kidney Disease. Kuo-Chin Hung, et al. Biomedicines. 2023 Jul;11(7):2076. PMC10377042, F2
Candidate Homo sapiens genes, from OCR of the figure and alias matching: OAT, AHR, PTH, UCP1

Caption: Mechanism of PBUTs and PTH-mediated skeletal muscle atrophy. Redox signaling changes in CKD, caused by uremic toxins, inflammation, and metabolic/hormonal shifts, resulting in oxidative stress, leading to muscle wasting and bone loss. ① Mild accumulation of PBUTs significantly contributes to muscle wasting in early-stage CKD (stages 2–3). Molecular mechanisms involved include imbalanced protein degradation and synthesis, increased reactive ROS and inflammatory cytokines, activation of myostatin and atrogene expression, impaired mitochondrial function, and negative effects from uremic toxins, parathyroid hormone, glucocorticoids, and angiotensin II. IS enters muscle cells using an OAT, where IS stimulates the pathway of AhR and NADPH oxidase to induce the production of ROS. Excessive production of ROS will produce inflammatory cytokines when myostatin and atrogin-1 are overexpressed, and this will be linked to muscle atrophy. The production of ROS has an impact on mitochondrial function. pCS induces insulin resistance in muscles due to decreased insulin or IGF-1-IRS-AKT capacity triggered by ERK1/2 activity. In late CKD (stages 4–5D), cachexia is a syndrome characterized by further increased energy expenditure and loss of muscle and adipose tissues. In addition to the further increase in PBUT levels, the excessive levels of PTH have detrimental effects on skeletal muscle metabolism, leading to aggravated muscle weakness and atrophy. ② High PTH levels are associated with sarcopenia and contribute to muscle loss. PTH and PTHrP drive adipose tissue browning and muscle wasting in cachexia. Elevated PTH indirectly leads to decreased muscle protein synthesis by acting on PTH receptors expressed in adipose tissue, thereby activating the expression of thermogenic genes, and finally causing muscle hypermetabolism and atrophy.
